KCNK17 (Homo sapiens): relations recorded in HumanCyc
The pairs below are inferred automatically from reactions and complexes. Any citations are for those, not for the pair itself.

KCNK17 catalyses a step that follows the step catalysed by SLC24A1.
KCNK17 catalyses a step that precedes the step catalysed by SLC24A1.
KCNK17 controls transport of the chemical potassium(1+) [PMID 9023774, 9230439, 9452476, 9831708, 10025409, 10219239 and 51 more].